When pathways collide: collaboration and connivance among signaling proteins in development
When pathways collide: collaboration and connivance among signaling proteins in development. Helen McNeill, et al. Nat Rev Mol Cell Biol. ;11(6):404-413. PMC4489880, Figure 5

Recent studies have uncovered unsuspected cross-talk between the Hippo pathway and other growth regulators. Cell contact is still detected in MEFs lacking both Mts1 and Mts2, indicating an Mst-independent input (possibly a kinase) that can phosphorylate and activate Lats1 and Lats2. Lats1/2 then inhibits YAP/TAZ to control growth. YAP can function as a transcriptional co-activator of SMADs, enhancing BMP signaling. YAP also can stimulate Gli transcription, enhancing Shh signaling. AKT can inhibit Mst1 kinase, providing another avenue for growth promotion and anti-apoptotic activity of PI3K/AKT signaling pathways. TAZ can bind Dishevelled (Dvl), inhibiting β-catenin signaling in the cytoplasm. When TAZ translocates to the nucleus, it frees Dvl to activate β-catenin, enhancing Wnt signaling. Nuclear YAP also regulates the expression of Amphiregulin, an EGFR ligand. Therefore loss of Mst or Lats in one cell can drive proliferation in that cell, while simultaneously activating the proliferation of nearby cells via the EGFR pathway.

Text mining of the figure suggests these Homo sapiens genes: FRMD6, NF2, MST1, LATS1, LATS2, EGFR, SHH
